# dolichol-phosphate glucuronosyltransferase
KEGG ortholog K29122
Symbol: aepG
EC: 2.4.1.-
